Zic1 (MGI:MGI:106683)
Organism: Mus musculus
Type: Gene Ontology causal activity model

Annotated activities:
- Zic1 has RNA polymerase II transcription regulatory region sequence-specific DNA binding [direct assay: PMID 18298960]
- Zic1 acts causally upstream of or within adult walking behavior [mutant phenotype: PMID 9412507]
- Zic1 acts causally upstream of or within central nervous system development [genetic interaction: PMID 11756505]